One subsystem of OptFlux repository model iBT721, a genome-scale metabolic model of Lactiplantibacillus plantarum WCFS1: 2 reactions and 1 gene.

- ATP + L Lysine + UDP N acetylmuramoyl L alanyl D glutamate -> ADP + 2 H + Phosphate + UDP N acetylmuramoyl L alanyl D glutamyl L lysine in the cytosol. UDP N acetylmuramoyl L alanyl D glutamate lysine synthetase alpha glutamate (EC 6.3.2.7), encoded by lp_2380.
- H2O + Undecaprenyl diphosphate -> H + Phosphate + Undecaprenyl phosphate in the cytosol. undecaprenyl diphosphatase (EC 3.6.1.27), no gene assigned.

Subsystem: Cplx Carb